Drug: Cintredekin besudotox (USAN/INN)
KEGG drug D08891

Properties
  Formula: C2234H3512N650O682S10
  Exact mass: 50677.7321
  Mol weight: 50708.41
  Type: Peptide
  Sequence: MHSPGPVPPS TALRELIEEL VNITQNQKAP LCNGSMVWSI NLTAGMYCAA LESLINVSGC SAIEKTQRML SGFCPHKVSA GQFSSLHVRD TKIEVAQFVK DLLLHLKKLF REGRFNKASG GPEGGSLAAL TAHQACHLPL ETFTRHRQPR GWEQLEQCGY PVQRLVALYL AARLSWNQVD QVIRNALASP GSGGDLGEAI REQPEQARLA LTLAAAESER FVRQGTGNDE AGAANGPADS GDALLERNYP TGAEFLGDGG DVSFSTRGTQ NWTVERLLQA HRQLEERGYV FVGYHGTFLE AAQSIVFGGV RARSQDLDAI WRGFYIAGDP ALAYGYAQDQ EPDARGRIRN GALLRVYVPR SSLPGFYRTS LTLAAPEAAG EVERLIGHPL PLRLDAITGP EEEGGRLETI LGWPLAERTV VIPSAIPTDP RNVGGDLDPS SIPDQEQAIS ALPDYASQPG QPPREDLR (Disulfide bridge: 32-60, 48-74, 136-158)

Efficacy
  Antineoplastic

Comment
  interleukin 13 (IL13) analog
  Treatment of malignant glioma, including glioblastoma multiforme and anaplastic astrocytoma

Cross-references
  CAS: 372075-36-0
  PubChem: 96025574
